Protoporphyrin-IX biosynthesis in Burkholderia cenocepacia (strain HI2424)

Class: Porphyrin-containing compound metabolism

Sub-pathway: 5-aminolevulinate from L-glutamyl-tRNA(Glu)
Step 1 of 2: Glutamyl-tRNA reductase, gene hemA (Bcen2424_0511), UniProt A0K438, EC 1.2.1.70
  (S)-4-amino-5-oxopentanoate + tRNA(Glu) + NADP(+) = L-glutamyl-tRNA(Glu) + NADPH + H(+) [RHEA:12344]
  Evidence for the pathway: by sequence model
Step 2 of 2: Glutamate-1-semialdehyde 2,1-aminomutase, gene hemL (Bcen2424_0961), UniProt A0K5D7, EC 5.4.3.8
  (S)-4-amino-5-oxopentanoate = 5-aminolevulinate [RHEA:14265]
  Cofactors: pyridoxal 5'-phosphate
  Location: Cytoplasm
  Evidence for the pathway: by sequence model
